Reaction: 4alpha-carboxy-4beta,14alpha-dimethyl-9beta,19-cyclo-5alpha-ergost-24(24(1))-en-3beta-ol (MNXM10245) + NAD(+) (MNXM8) = NADH (MNXM10) + CO2 (MNXM13) + cycloeucalenone (MNXM726768)
Mass and charge balanced.
Compounds:
- 4alpha-carboxy-4beta,14alpha-dimethyl-9beta,19-cyclo-5alpha-ergost-24(24(1))-en-3beta-ol (MNXM10245; chebi:142916), C31H49O3, charge -1, SMILES C=C(CC[C@@H](C)[C@H]1CC[C@@]2(C)[C@@H]3CC[C@H]4[C@](C)(C(=O)[O-])[C@@H](O)CC[C@@]45C[C@@]35CC[C@]12C)C(C)C
- NAD(+) (MNXM8; chebi:57540), C21H26N7O14P2, charge -1, SMILES NC(=O)C1=CC=C[N+]([C@@H]2O[C@H](COP(=O)([O-])OP(=O)([O-])OC[C@H]3O[C@@H](N4C=NC5=C4N=CN=C5N)[C@H](O)[C@@H]3O)[C@@H](O)[C@H]2O)=C1
- NADH (MNXM10; chebi:57945), C21H27N7O14P2, charge -2, SMILES NC(=O)C1=CN([C@@H]2O[C@H](COP(=O)([O-])OP(=O)([O-])OC[C@H]3O[C@@H](N4C=NC5=C4N=CN=C5N)[C@H](O)[C@@H]3O)[C@@H](O)[C@H]2O)C=CC1
- CO2 (MNXM13; chebi:16526), CO2, charge 0, SMILES O=C=O
- cycloeucalenone (MNXM726768; chebi:142915), C30H48O, charge 0, SMILES C=C(CC[C@@H](C)[C@H]1CC[C@@]2(C)[C@@H]3CC[C@H]4[C@H](C)C(=O)CC[C@@]45C[C@@]35CC[C@]12C)C(C)C

The same reaction in each source database:
- KEGG: 3beta-Hydroxy-4beta,14alpha-dimethyl-9beta,19-cyclo-5alpha-ergost-24(24(1))-en-4alpha-carboxylate + NAD+ <=> Cycloeucalenone + NADH + CO2 + H+
- MetaCyc: 4alpha-carboxy-4beta,14alpha-dimethyl-9beta,19-cyclo-5alpha-ergost-24(241)-en-3beta-ol + NAD+ => cycloeucalenone + NADH + CO2
- Rhea: 4alpha-carboxy-4beta,14alpha-dimethyl-9beta,19-cyclo-5alpha-ergost-24(24(1))-en-3beta-ol + NAD(+) = cycloeucalenone + CO2 + NADH
- ModelSEED: NAD + 4alpha-carboxy-4beta,14alpha-dimethyl-9beta,19-cyclo-5alpha-ergost-24(241)-en-3beta-ol = NADH + CO2 + 3H,19H-cyclopropa[9,10]cyclopenta[a]phenanthrene

Names: 3beta-hydroxy-4beta,14alpha-dimethyl-9beta,19-cyclo-5alpha-ergost-24(24(1))-en-4alpha-carboxylate:NAD+ 3-oxidoreductase (decarboxylating); RXN-11928.c; plant 3beta-hydroxysteroid-4alpha-carboxylate 3-dehydrogenase (decarboxylating)
EC numbers: 1.1.1.-; 1.1.1.418 (plant 3beta-hydroxysteroid-4alpha-carboxylate 3-dehydrogenase (decarboxylating))
Source identifiers: KEGG R12371, MetaCyc RXN-11928, Rhea 59016, ModelSEED rxn22239
MetaNetX MNXR117230
